Coenzyme A biosynthesis in Roseobacter denitrificans (strain ATCC 33942 / OCh 114) (Erythrobacter sp. (strain OCh 114)) (Roseobacter denitrificans)

Class: Cofactor biosynthesis

Sub-pathway: CoA from (R)-pantothenate
Step 1 of 5: Type III pantothenate kinase, gene coaX (RD1_3266), UniProt Q163S6, EC 2.7.1.33
  (R)-pantothenate + ATP = (R)-4'-phosphopantothenate + ADP + H(+) [RHEA:16373]
  Cofactors: NH4(+), K(+)
  Location: Cytoplasm
  Evidence for the pathway: by sequence model
Step 4 of 5: Phosphopantetheine adenylyltransferase, gene coaD (RD1_2985), UniProt Q164T8, EC 2.7.7.3
  (R)-4'-phosphopantetheine + ATP + H(+) = 3'-dephospho-CoA + diphosphate [RHEA:19801]
  Cofactors: Mg(2+)
  Location: Cytoplasm
  Evidence for the pathway: by sequence model
